Caption: Schematic representation of the BCAA biosynthetic pathway. Molecular structure of canonical BCAAs appear in blue while non-canonical BCAAs are shown in red. The corresponding canonical/non-canonical amino acid pairs are framed in the same color, e.g. pair leucine/norvaline is framed in yellow. See main text for detailed description. Adapted from Reitz et al. []
Paper: Molecular genetic approaches to decrease the uncontrolled misincorporation of non-canonical branched chain amino acids into recombinant mini-proinsulin expressed in Escherichia coli. Ángel Córcoles García, et al. Microb Cell Fact. 2022;21:30. PMC8896088, F1
Pathway figure: Molecular genetic approaches to decrease the uncontrolled misincorporation of non-canonical branched chain amino acids into recombinant mini-proinsulin expressed in Escherichia coli
